MNXR163294: Teichoic acid ABC transporter

Reaction: [2-(betaGlcNac)-Rbo-P]n-[2-(alphaGlcNac)-Rbo-P]-Gro-P-Gro-P-ManNAc-GlcNAc-PP-undecaprenol (MNXM1092478) [side 1] = [2-(betaGlcNac)-Rbo-P]n-[2-(alphaGlcNac)-Rbo-P]-Gro-P-Gro-P-ManNAc-GlcNAc-PP-undecaprenol (MNXM1092478) [side 2]
Mass and charge balanced. Transport between compartments.
Compounds:
- [2-(betaGlcNac)-Rbo-P]n-[2-(alphaGlcNac)-Rbo-P]-Gro-P-Gro-P-ManNAc-GlcNAc-PP-undecaprenol (MNXM1092478; biggM:WTA40r_glcnac)

The same reaction in each source database:
- BiGG abcWTA (Teichoic acid ABC transporter): [2-(betaGlcNac)-Rbo-P]n-[2-(alphaGlcNac)-Rbo-P]-Gro-P-Gro-P-ManNAc-GlcNAc-PP-undecaprenol [w] = [2-(betaGlcNac)-Rbo-P]n-[2-(alphaGlcNac)-Rbo-P]-Gro-P-Gro-P-ManNAc-GlcNAc-PP-undecaprenol [cytosol]
